n UDP-N-acetyl-alpha-D-glucosamine + n UDP-glucuronate <=> Hyaluronate + 2n UDP
KEGG reaction R05327

Equation:
n UDP-N-acetyl-alpha-D-glucosamine + n UDP-glucuronate <=> Hyaluronate + 2n UDP

Compounds:
* UDP (C00015, C9H14N2O12P2)
* UDP-N-acetyl-alpha-D-glucosamine (C00043, C17H27N3O17P2)
* UDP-glucuronate (C00167, C15H22N2O18P2)
* Hyaluronate (C00518, (C14H21NO12)n)

Substrate-product pairs:
* UDP / UDP-N-acetyl-alpha-D-glucosamine (RC00005)
* UDP / UDP-glucuronate (RC00005)

Enzymes:
* hyaluronan synthase (EC 2.4.1.212)

Comment:
* Same as: R06068
